Candidate Homo sapiens genes, from OCR of the figure and alias matching: CAP1, CDC42, NRG1

Caption: Model for biphasic expression and up-regulation of HWP1 at the bud-hypha transition. (A) In the initial-expression phase, environmental signals activate undetermined signal transduction pathways, allowing for small-scale HWP1 gene expression as shown by the gray arrow. Stabilized actin is not required for this gene expression. This initial HWP1 expression occurs simultaneously with polarization events resulting from Cdc42 interactions with Bni1 in conjunction with other proteins, such as Mea1p, that lead to localized Hwp1 deposition on the cell wall surface. While Cdc42 interactions with Bni1 may be promoting formin-based actin filamentation at this stage, HWP1 gene expression is not contingent on the presence of these filaments. (B) Actin structures play a direct role in the amplification and sustaining phase. Bni1-nucleated F-actin aggregates act as a platform for Srv2/Cap1 aggregation, which in turn serves as a regulatory conduit in the activation of the cAMP pathway and its effectors, leading to the production of ROS. These cAMP/PKA effectors are joined by a number of independently up-regulated activators and down-regulated repressors (, , , , , , ) that may act upon HWP1 in a direct or indirect manner. Work by other groups has suggested that these factors may be regulated in part by Cdc42 (, , , ). These changes in regulatory factor expression allow for increased HWP1 gene expression levels in response to various environmental signals, as represented by the large black arrow.
Paper: Role of Actin Cytoskeletal Dynamics in Activation of the Cyclic AMP Pathway and HWP1 Gene Expression in Candida albicans  . Michael J. Wolyniak, et al. Eukaryot Cell. 2007 Oct;6(10):1824-1840. PMC2043390, FIG. 9
Pathway figure: Biphasic expression and up-regulation of HWP1 at the bud-hypha transition
